ZNF423: pathway-derived functional interactions
Reactome functional interaction network. Organism: Homo sapiens.

ZNF423 inhibits (-) and is acted on by [activation, inhibition, same complex, shared input] EBF2, HNRNPU.
ZNF423 inhibits (-) and is acted on by [activation, inhibition] PPARG, PPARGC1A, RXRA.
ZNF423 is acted on by [activation] BMP7.
ZNF423 is functionally linked, without direction, to [same complex, same reaction, shared input] CHD3, CHD4, HDAC1, HDAC2, MBD3, MTA1, MTA2, MTA3, RBBP4, RBBP7, SMAD1, SMAD4.